Cobalamins (cpd36937) in ModelSEED biochemistry

Synonyms: a Coalpha-[alpha-(5,6-dimethylbenzimidazolyl)]-cobamide; a cobalamin

MetaCyc Cobalamins

Formed in:
- H2O [inside] + ATP [inside] + Cobalamins [outside] => ADP [inside] + Phosphate [inside] + H+ [inside] + Cobalamins [inside] (rxn47148)